# Lanthanum carbonate Drug Metabolism (SMP0130535, PW132203)

Organism: Homo sapiens
Category: Metabolite Pathway / Metabolic

## Description
Lanthanum carbonate is a drug that is not metabolized by the human body as determined by current research and biotransformer analysis. Lanthanum carbonate passes through the liver and is then excreted from the body mainly through the kidney.

## Proteins
Solute carrier organic anion transporter family member 1B1 (SLCO1B1, Q9Y6L6)

## Compounds and other labels in the diagram
Carbonate; Lanthanum; Liver

## References
PMID 29126136, PMID 10358072, PMID 10601278, PMID 10644574